Organism: Selenomonas ruminantium

Sub-pathway: putrescine from L-ornithine
Step 1 of 1: Lysine/ornithine decarboxylase, gene ldc, UniProt O50657, EC 4.1.1.17, 4.1.1.18
  L-lysine + H(+) = cadaverine + CO2 [RHEA:22352]
  L-ornithine + H(+) = putrescine + CO2 [RHEA:22964]
  Cofactors: pyridoxal 5'-phosphate
  Regulation: Inhibited competitively by both alpha-difluoromethyllysine and alpha-difluoromethylornithine.
  Function: Decarboxylates both L-lysine and L-ornithine with similar catalytic efficiency.

Pathway: putrescine biosynthesis via L-ornithine pathway (amine and polyamine biosynthesis) in Selenomonas ruminantium.
